Reaction: NADH (MNXM10) + (R)-(+)-citronellal (MNXM5387) = (S)-cis-verbenol (MNXM30094) + NAD(+) (MNXM8)
Not balanced or not checked.

The same reaction in each source database:
- ModelSEED: NAD + 3 H+ + (+)-cis-verbenol = NADH + (R)-(+)-Citronellal

Names: alcohol dehydrogenase [NAD(P)+]; ALCOHOL-DEHYDROGENASE-NADP+-RXN.c.metaexp.CPD-12885_CPD-8832_NAD_NADH; alcohol dehydrogenase [NAD(P)]; alcohol:NAD(P)+ oxidoreductase; aldehyde reductase (NADPH/NADH); retinal reductase; alcohol dehydrogenase [NAD(P)(+)]
EC numbers: 1.1.1.71 (alcohol dehydrogenase [NAD(P)(+)])
Source identifiers: ModelSEED rxn35966
MetaNetX MNXR181301
